Reaction: L-homoserine [side 1] + L-tryptophan [side 2] = L-homoserine [side 2] + L-tryptophan [side 1]
Mass and charge balanced. Transport between compartments.

The same reaction in each source database:
- BiGG: L-Tryptophan [cytosol] + L-Homoserine [extracellular] = L-Homoserine [cytosol] + L-Tryptophan [extracellular]
- VMH: L-homoserine [cytosol] + L-tryptophan [extracellular] => L-homoserine [extracellular] + L-tryptophan [cytosol]

Names: Amino Acid-Polyamine-Organocation (APC)
EC numbers: 2.A.3.8.1
Source identifiers: BiGG r1616, VMH r1616
MetaNetX MNXR105569
